chelerythrine
Rattus norvegicus, Comparative Toxicogenomics Database, MeSH C016299

Chelerythrine results in increased activity of protein:
- Casp3, Casp9 (PMID 21664962)

Chelerythrine results in decreased activity of protein:
- G6pd (PMID 19429815)
- Slc1a1 (PMID 17382927)

Chelerythrine affects the activity of protein:
- Igf1 (PMID 11548882)

Interactions in context:
- chelerythrine inhibits the reaction [sodium arsenite inhibits the reaction [Cisplatin results in increased expression of BAX protein]] (PMID 12690470)
- chelerythrine inhibits the reaction [sodium arsenite inhibits the reaction [Cisplatin results in decreased expression of BCL2 protein]] (PMID 12690470)
- chelerythrine inhibits the reaction [Capsaicin results in increased expression of CALCA protein] (PMID 18752301)
- malonic acid inhibits the reaction [chelerythrine results in increased activity of CASP3 protein] (PMID 21664962)
- Rotenone inhibits the reaction [chelerythrine results in increased activity of CASP3 protein] (PMID 21664962)
- malonic acid inhibits the reaction [chelerythrine results in increased activity of CASP9 protein] (PMID 21664962)
- Rotenone inhibits the reaction [chelerythrine results in increased activity of CASP9 protein] (PMID 21664962)
- chelerythrine inhibits the reaction [Tetrachlorodibenzodioxin results in increased activity of CYP1A1 protein] (PMID 16901605)
- chelerythrine inhibits the reaction [Tetrachlorodibenzodioxin results in increased expression of CYP1A1 mRNA] (PMID 16901605)
- chelerythrine inhibits the reaction [Tetrachlorodibenzodioxin results in increased expression of CYP1A1 protein] (PMID 16901605)
- chelerythrine inhibits the reaction [EDN1 protein results in increased expression of NCF1 protein] (PMID 18436224)
- chelerythrine inhibits the reaction [Acrolein results in increased secretion of GPT protein] (PMID 12755590)
- chelerythrine inhibits the reaction [allyl alcohol results in increased secretion of GPT protein] (PMID 12755590)
- chelerythrine inhibits the reaction [sodium arsenite results in increased expression of HSPA1A protein] (PMID 12690470)
- chelerythrine inhibits the reaction [Adenosine Triphosphate results in increased expression of HSPD1 protein] (PMID 16178011)
- chelerythrine results in decreased phosphorylation of and results in decreased activity of JAK2 protein (PMID 15746188)
- chelerythrine inhibits the reaction [Estradiol results in increased activity of MAPK1 protein] (PMID 16713447)
- chelerythrine inhibits the reaction [Estradiol results in increased activity of MAPK3 protein] (PMID 16713447)
- chelerythrine inhibits the reaction [Norepinephrine results in increased phosphorylation of MYL1 protein] (PMID 37963515)
- [chelerythrine co-treated with tyrphostin 47] inhibits the reaction [Quercetin results in increased expression of NOS3 protein] (PMID 22557973)
- chelerythrine inhibits the reaction [Phenylephrine results in increased expression of NPPA mRNA] (PMID 16787574)
- chelerythrine promotes the reaction [2-aminoethoxydiphenyl borate inhibits the reaction [Phenylephrine results in increased expression of NPPA mRNA]] (PMID 16787574)
- chelerythrine inhibits the reaction [Testosterone results in increased expression of PCNA mRNA] (PMID 21374593)
- chelerythrine inhibits the reaction [Norepinephrine results in increased phosphorylation of PPP1R14A protein] (PMID 37963515)
- chelerythrine inhibits the reaction [Capsaicin results in increased expression of PRKCA protein] (PMID 18752301)
- [chelerythrine results in decreased activity of PRKCE protein] which results in decreased susceptibility to Phenylephrine (PMID 12700091)
- chelerythrine inhibits the reaction [Isoflurane results in increased phosphorylation of PTK2 protein] (PMID 15194624)
- chelerythrine inhibits the reaction [Thiopental results in increased phosphorylation of PTK2 protein] (PMID 15194624)
- chelerythrine inhibits the reaction [Pregabalin results in increased activity of SLC1A1 protein] (PMID 22511482)
- chelerythrine inhibits the reaction [Progesterone results in increased activity of SLC1A1 protein] (PMID 23602688)
- chelerythrine results in decreased phosphorylation of and results in decreased activity of STAT5A protein (PMID 15746188)
- chelerythrine inhibits the reaction [3-(2-hydroxy-4-(1,1-dimethylheptyl)phenyl)-4-(3-hydroxypropyl)cyclohexanol results in increased expression of TH mRNA] (PMID 18992715)
- chelerythrine inhibits the reaction [HU 211 results in decreased expression of TH mRNA] (PMID 18992715)
- chelerythrine inhibits the reaction [Capsaicin results in increased expression of TRPV1 protein] (PMID 18752301)

Effects on cell and tissue processes:
- chelerythrine promotes the reaction [Okadaic Acid results in increased apoptotic process], in Myocytes, Cardiac, Cells, Cultured (PMID 11099166)
- chelerythrine inhibits the reaction [[Sodium Chloride deficiency results in increased hypotonic response] which results in increased secretion of Excitatory Amino Acid Agonists], in Hippocampus (PMID 11512036)
- chelerythrine inhibits the reaction [Quercetin inhibits the reaction [[Blood Glucose deficiency co-treated with Oxygen deficiency] results in increased positive regulation of leukocyte adhesion to vascular endothelial cell]], in Pia Mater, Microvessels (PMID 22557973)
- chelerythrine inhibits the reaction [Quercetin inhibits the reaction [[Blood Glucose deficiency co-treated with Oxygen deficiency] results in increased positive regulation of vascular permeability]], in Pia Mater, Microvessels (PMID 22557973)
- chelerythrine inhibits the reaction [Quercetin inhibits the reaction [[Blood Glucose deficiency co-treated with Oxygen deficiency] results in increased positive regulation of vasoconstriction]], in Pia Mater, Microvessels (PMID 22557973)
- chelerythrine inhibits the reaction [EDN1 protein results in increased protein kinase C activity], in Aorta (PMID 18436224)
- chelerythrine inhibits the reaction [Tetradecanoylphorbol Acetate results in increased protein kinase C activity], in Aorta (PMID 18436224)
- chelerythrine inhibits the reaction [Sevoflurane inhibits the reaction [Oxygen deficiency affects regulation of membrane potential]], in CA1 Region, Hippocampal, Neurons (PMID 17291693)
- chelerythrine inhibits the reaction [Tetradecanoylphorbol Acetate results in increased superoxide anion generation], in Aorta (PMID 18436224)
- chelerythrine inhibits the reaction [Norepinephrine results in increased vasoconstriction], in Aorta (PMID 37963515)
- chelerythrine inhibits the reaction [Tetradecanoylphorbol Acetate results in increased vasoconstriction], in Kidney (PMID 8764313)
- chelerythrine inhibits the reaction [Acetylcholine results in increased vasodilation], in Aorta (PMID 18436224)
